Luz27, Acetyltransferase (MITE MITE0000407; uniprot UPI001F57AB4F, genpept MCK2216162.1)

Luz27 is a membrane-bound acyltransferase that mediates the subsequent O-acetylation extracellularly.

Reaction 1: acetylation. Luz27 performs stepwise O-acetylations on the 4-OH groups of 4-OH-Thp residues to afford a final product, luzopeptin A
  COc1ccc2nc(C(=O)NC3COC(=O)C(C(C)(C)O)N(C)C(=O)CN(C)C(=O)CNC(=O)C4C(O)CC=NN4C(=O)C(NC(=O)c4nc5ccc(OC)cc5cc4O)COC(=O)C(C(C)(C)O)N(C)C(=O)CN(C)C(=O)CNC(=O)C4C(O)CC=NN4C3=O)c(O)cc2c1 => COc1ccc2nc(C(=O)NC3COC(=O)C(C(C)(C)O)N(C)C(=O)CN(C)C(=O)CNC(=O)C4C(OC(C)=O)CC=NN4C(=O)C(NC(=O)c4nc5ccc(OC)cc5cc4O)COC(=O)C(C(C)(C)O)N(C)C(=O)CN(C)C(=O)CNC(=O)C4C(OC(C)=O)CC=NN4C3=O)c(O)cc2c1 (Luz27, a membrane-bound acyltransferase performs stepwise O-acetylations at the 4-OH groups in di-deacetylated derivative luzopeptin C to afford luzopeptin A, using acetyl-CoA as the acetyl donor)
  reaction SMARTS: [#6:1]1(-[#6:87]-[#6:86]=[#7:85]-[#7:84]2-[#6:3]-1-[#6:4](=[#8:96])-[#7:5]-[#6:6]-[#6:7](=[#8:95])-[#7:8](-[#6:10]-[#6:11](=[#8:94])-[#7:12](-[#6:14](-[#6:19](=[#8:93])-[#8:20]-[#6:21]-[#6:22](-[#6:39](=[#8:92])-[#7:40]1-[#6:46](-[#6:47](=[#8:91])-[#7:48]-[#6:49]-[#6:50](=[#8:90])-[#7:51](-[#6:53]-[#6:54](=[#8:89])-[#7:55](-[#6:57](-[#6:62](=[#8:88])-[#8:63]-[#6:64]-[#6:65](-[#6:82]-2=[#8:83])-[#7:66]-[#6:67](=[#8:81])-[#6:68]2:[#6:79](-[#8:80]):[#6:78]:[#6:71]3:[#6:72]:[#6:73](:[#6:76]:[#6:77]:[#6:70]:3:[#7:69]:2)-[#8:74]-[#6:75])-[#6:58](-[#8:61])(-[#6:60])-[#6:59])-[#6:56])-[#6:52])-[#6:44](-[#8:45])-[#6:43]-[#6:42]=[#7:41]-1)-[#7:23]-[#6:24](=[#8:38])-[#6:25]1:[#6:36](-[#8:37]):[#6:35]:[#6:28]2:[#6:29]:[#6:30](:[#6:33]:[#6:34]:[#6:27]:2:[#7:26]:1)-[#8:31]-[#6:32])-[#6:15](-[#8:18])(-[#6:17])-[#6:16])-[#6:13])-[#6:9])-[#8:2]>>[#6:1]1(-[#6:87]-[#6:86]=[#7:85]-[#7:84]2-[#6:3]-1-[#6:4](=[#8:96])-[#7:5]-[#6:6]-[#6:7](=[#8:95])-[#7:8](-[#6:10]-[#6:11](=[#8:94])-[#7:12](-[#6:14](-[#6:19](=[#8:93])-[#8:20]-[#6:21]-[#6:22](-[#6:39](=[#8:92])-[#7:40]1-[#6:46](-[#6:47](=[#8:91])-[#7:48]-[#6:49]-[#6:50](=[#8:90])-[#7:51](-[#6:53]-[#6:54](=[#8:89])-[#7:55](-[#6:57](-[#6:62](=[#8:88])-[#8:63]-[#6:64]-[#6:65](-[#6:82]-2=[#8:83])-[#7:66]-[#6:67](=[#8:81])-[#6:68]2:[#6:79](-[#8:80]):[#6:78]:[#6:71]3:[#6:72]:[#6:73](:[#6:76]:[#6:77]:[#6:70]:3:[#7:69]:2)-[#8:74]-[#6:75])-[#6:58](-[#8:61])(-[#6:60])-[#6:59])-[#6:56])-[#6:52])-[#6:44](-[#8:45]-[#6:24](=[#8:38])-[#6:25])-[#6:43]-[#6:42]=[#7:41]-1)-[#7:23]-[#6:24](=[#8:38])-[#6:25]1:[#6:36](-[#8:37]):[#6:35]:[#6:28]2:[#6:29]:[#6:30](:[#6:33]:[#6:34]:[#6:27]:2:[#7:26]:1)-[#8:31]-[#6:32])-[#6:15](-[#8:18])(-[#6:17])-[#6:16])-[#6:13])-[#6:9])-[#8:2]-[#6:67](=[#8:81])-[#6:68]
  evidence: In vitro assay, Knock-out studies; doi:10.1002/anie.202105312

References: doi:10.1002/anie.202105312